DGCR6: innate immunity interactions
Curated in InnateDB. Organism: Homo sapiens.

DGCR6 interacts with RELA (physical association; DGCR6 dna). chromatin immunoprecipitation assays, epithelial cell, cervical cancer cell line, PMID 14527995